7-Methylthioheptanaldoxime (cpd17438) in ModelSEED biochemistry

formula C8H17NOS, charge 0; SMILES CSCCCCCC/C=N/O; InChIKey LLTRNSKZFVUNLQ-VQHVLOKHSA-N

Synonyms: (1E)-7-(methylsulfanyl)heptanal oxime; (1E)-7-(methylthio)heptanal oxime; (1E)-7-methylsulfanylheptanaldoxime; (1E)-7-methylthioheptanaldoxime; (E)-7-(methylthio)heptanal oxime; (E)-7-(methyltsulfanyl)heptanal oxime; (E)-7-(methylsulfanyl)heptanal oxime; (E)-7-methylsulfanylheptanaldoxime

KEGG C17249; MetaCyc CPDQT-405; ChEBI 134683

Formed in:
- 2 NADPH + 2 O2 + 2 H+ + Tetrahomomethionine => 3 H2O + 2 NADP + CO2 + 7-Methylthioheptanaldoxime (rxn14305, EC 1.14.13.-)
- NADPH + H+ + 7-methylthioheptanonitrile oxide => H2O + NADP + 7-Methylthioheptanaldoxime (rxn21802)
- H+ + N, N-dihydroxy-tetrahomomethionine => H2O + CO2 + 7-Methylthioheptanaldoxime (rxn23326, EC 1.14.13.-)
- 2 O2 + Tetrahomomethionine + 2 Reduced flavin <=> 3 H2O + CO2 + 2 H+ + 2 Flavin + 7-Methylthioheptanaldoxime (rxn46186)
- 2 O2 + Tetrahomomethionine + 2 reduced [NADPH--hemoprotein reductase] <=> 3 H2O + CO2 + 2 H+ + 7-Methylthioheptanaldoxime + 2 oxidized [NADPH--hemoprotein reductase] (rxn50157)
Consumed in:
- NADPH + O2 + H+ + L-Cysteine + 7-Methylthioheptanaldoxime => 2 H2O + NADP + S-7-methylthioheptylhydroximoyl-L-cysteine (rxn27038)
- O2 + GSH + 7-Methylthioheptanaldoxime + Reduced flavin <=> 2 H2O + H+ + Flavin + 7-methylthioheptylhydroximoyl-glutathione (rxn43445, EC 1.14.14.43)
- O2 + 7-Methylthioheptanaldoxime + Reduced flavin <=> H2O + H+ + Flavin + 7-methylthioheptanonitrile oxide (rxn45509)